Regulon: RbsR regulon
Species: Aeromonas hydrophila subsp. hydrophila ATCC 7966
Database: RegPrecise 3
Biological process: Ribose utilization
Effector: Ribose
Regulator family: LacI
Regulator locus tag: AHA_2314
Regulog: RbsR - Psychromonadaceae/Aeromonadales
Regulator type: Transcription factor
Regulation mode: repressor
Size: 6 genes in 1 operons
Method: comparative genomics reconstruction; positions are relative to the first gene's start codon

Regulated operons:
- rbsD-rbsA-rbsC-rbsB-rbsK-rbsR. Site: TGACGCAACCGGTTGCGTAA at -72 (score 5.4). Genes: rbsD (AHA_2309): D-ribose pyranase (D-ribose mutarotase) (EC 5.5.1.n1); rbsA (AHA_2310): Ribose ABC transport system, ATP-binding protein RbsA (TC 3.A.1.2.1); rbsC (AHA_2311): Ribose ABC transport system, permease protein RbsC (TC 3.A.1.2.1); rbsB (AHA_2312): Ribose ABC transport system, periplasmic ribose-binding protein RbsB (TC 3.A.1.2.1); rbsK (AHA_2313): Ribokinase (EC 2.7.1.15); rbsR (AHA_2314): Transcriptional repressor of ribose utilization, LacI family.
